Pathway figure: Blood Cell-Derived Microvesicles in Hematological Diseases and beyond
Paper: Blood Cell-Derived Microvesicles in Hematological Diseases and beyond. Hara T. Georgatzakou, et al. Biomolecules. 2022 Jun;12(6):803. PMC9220817, F1
Text mining of the figure suggests these Homo sapiens genes: TF, CD14, CD19, MPO, CD9, CD52, CD44
Text mining of the figure suggests these Mus musculus genes: Cd14, Cd19, Mpo, Cd9, Cd52, Cd44

Caption: Immunophenotyping characteristics of blood cell-derived microvesicles. (1) RMVs characterized by the cell-specific marker CD235. PS acts as an “eat-me” signal and prothrombotic marker. The presence of human argonaute 1-micro ribonucleic acid antigen in MVs has been shown to be associated with innate resistance of RBCs to malaria infection, whereas TER-119 antigen has a cardioprotective effect. (2) PMVs are recognized by the platelet-specific markers, CD41 and CD61. They exert their hemostatic dynamics through their PS exposure and TF expression which can initiate the extrinsic coagulation pathway. Interleukin 1 beta and caspase-1 presence in PMVs can induce vasoocclusion is sickle cell disease whereas GPIb, GPIIb/IIIa, GPIX, and CD9 have been associated with calcification on acute coronary syndrome and constitute independent predictors for thrombotic and atherothrombotic events. (3) CD3, CD19, and CD11a levels on LMVs show strong correlation with inflammatory diseases (e.g., inflammatory autoimmune polymyositis/dermatomyositis) and are accumulated in the lipid-rich atherosclerotic plaques of familial hypercholesterolaemia patients. A range of ambiguous effects have been also proposed for LMVs on vascular homeostasis (CD11a) and neovascularization (sonic hedgehog protein). (4) aLMVs express CD44, Fas-L, CD11a, PS, and TF playing an important role on dendritic cells function, endothelial function impairment, vascular hyporeactivity induction, and in blood hemostasis. (5) Monocyte-derived MVs (MoMVs) have procoagulant activity via expression of the procoagulant proteins (TF and thrombomodulin) and PS on their surface. Moreover, MoMVs expressing CD14, CD18, and PS impact on endothelial cell dysfunction or damage (6) Neutrophil-derived microvesicles (NMVs) exposing PS on their outer membrane leaflet have been shown to activate the classic pathway of complement--. NMVs expressing active CD11b/CD18 integrin molecule, trigger platelet activation. miR-155 enriched NMVs induce cytokine release and MPO positive NMVs promote endothelial cells damage and vascular dysfunction. (7) Natural-killer-derived MVs (NKMVs) carry internal and surface molecules (e.g., perforin, granzymes, granulysin, CD40L, and miRNAs associated with anti-tumor activity) that can inhibit proliferation and induce apoptosis of tumor cell lines. RMVs, Red blood cell-derived microvesicles; MoMVs, Monocyte-derived microvesicles; PMVs, Platelet-derived microvesicles; NMVs, Neutrophil-derived microvesicles; LMVs, Lymphocyte-derived microvesicles; NKMVs, Natural Killer-derived microvesicles; aLMVs, Apoptotic Lymphocyte-derived microvesicles; CD235, glycophorin-A, PS; phosphatidylserine; TER-119, TER-119 antigen; CD14, lipopolysaccharide receptor; TF, Tissue factor; hAgo2-miRNA, Human argonaute 1- micro Ribonucleic acid (RNA); CD11b, Macrophage-1 antigen; CD18, Integrin beta chain-2; CD41, Integrin alpha chain 2b; IL-1β, Interleukin 1 beta; GPIIb/IIIa, Glycoprotein IIb/IIIa; CD9, a member of the transmembrane 4 superfamily; GPIX, Glycoprotein IX; GPIb, Glycoprotein Ib; miR-155, microRNA-155; CD66b, Glycosylphosphatidylinisotol (GPI)-anchored, highly glycosylated protein belonging to the carcinoembryonic Ag supergene family; MPO, Myeloperoxidase; CD3, T-cell surface antigen; CD19, B-lymphocyte antigen; CD45, Leukocyte common antigen; CD11a, integrin alpha L chain; CD52, CAMPATH-1 antigen; miRNA, microRNA; CD44, Homing cell adhesion molecule (HCAM); CD56, Neural cell adhesion molecule; CD16, FcγRIII.
